Compound: 1,2,3,7,8,9-Hexachlorodibenzofuran
KEGG compound C18108
Also called: 1,2,3,7,8,9-HxCDF; PCDF 124

[Properties]
* Formula: C12H2Cl6O
* Exact mass: 371.8237
* Mol weight: 374.85

[Pathways]
* Dioxin degradation (map00621)

[Classification]
* Endocrine disrupting compounds > Dioxins and dioxin-like compounds > PCDFs

[Cross-references]
* CAS: 72918-21-9
* PubChem: 96024325
* ChEBI: 81510
* NIKKAJI: J364.340I
